Fructose transport in Arabidopsis thaliana
Subsystem of OptFlux repository model AraGEM, a genome-scale metabolic model of Arabidopsis thaliana. It holds 1 reaction.

reaction | equation | compartment | EC | gene rule | PMID
Ex14 | beta-D-Fructose_c [cytosol] <=> beta-D-Fructose_ext [external] | several | - | - | -